Ma2007_HumanMetabol_woEnergy (BioModels MODEL2021729243) (part 1 of 11)

Publication: PMID 17882155


Species
- H2O: symbol C00001
- ATP: symbol C00002
- NAD+: symbol C00003
- NADH: symbol C00004
- NADPH: symbol C00005
- NADP+: symbol C00006
- Oxygen: symbol C00007
- ADP: symbol C00008
- Orthophosphate: symbol C00009
- CoA: symbol C00010
- CO2: symbol C00011
- Peptide: symbol C00012
- Pyrophosphate: symbol C00013
- NH3: symbol C00014
- UDP: symbol C00015
- FAD: symbol C00016
- Protein: symbol C00017
- Pyridoxal phosphate: symbol C00018
- S-Adenosyl-L-methionine: symbol C00019
- AMP: symbol C00020
- S-Adenosyl-L-homocysteine: symbol C00021
- Pyruvate: symbol C00022
- iron: symbol C00023
- Acetyl-CoA: symbol C00024
- L-Glutamate: symbol C00025
- 2-Oxoglutarate: symbol C00026
- H2O2: symbol C00027
- Acceptor: symbol C00028
- UDPglucose: symbol C00029
- Reduced acceptor: symbol C00030
- D-Glucose: symbol C00031
- Heme: symbol C00032
- Acetate: symbol C00033
- GDP: symbol C00035
- Oxaloacetate: symbol C00036
- Glycine: symbol C00037
- DNA: symbol C00039
- Acyl-CoA: symbol C00040
- L-Alanine: symbol C00041
- Succinate: symbol C00042
- UDP-N-acetyl-D-glucosamine: symbol C00043
- GTP: symbol C00044
- RNA: symbol C00046
- L-Lysine: symbol C00047
- Glyoxylate: symbol C00048
- L-Aspartate: symbol C00049
- Glutathione: symbol C00051
- UDP-D-galactose: symbol C00052
- 3'-Phosphoadenylyl sulfate: symbol C00053
- Adenosine 3',5'-bisphosphate: symbol C00054
- CMP: symbol C00055
- Formate: symbol C00058
- Sulfate: symbol C00059
- Carboxylate: symbol C00060
- FMN: symbol C00061
- L-Arginine: symbol C00062
- CTP: symbol C00063
- L-Glutamine: symbol C00064
- L-Serine: symbol C00065
- tRNA: symbol C00066
- Formaldehyde: symbol C00067
- Thiamin diphosphate: symbol C00068
- Alcohol: symbol C00069
- Aldehyde: symbol C00071
- Ascorbate: symbol C00072
- L-Methionine: symbol C00073
- Phosphoenolpyruvate: symbol C00074
- UTP: symbol C00075
- L-Ornithine: symbol C00077
- L-Tryptophan: symbol C00078
- L-Phenylalanine: symbol C00079
- H+: symbol C00080
- ITP: symbol C00081
- L-Tyrosine: symbol C00082
- Malonyl-CoA: symbol C00083
- Acetaldehyde: symbol C00084
- D-Fructose 6-phosphate: symbol C00085
- Urea: symbol C00086
- Nitrite: symbol C00088
- Sucrose: symbol C00089
- Succinyl-CoA: symbol C00091
- D-Glucose 6-phosphate: symbol C00092
- sn-Glycerol 3-phosphate: symbol C00093
- Sulfite: symbol C00094
- D-Fructose: symbol C00095
- GDPmannose: symbol C00096
- L-Cysteine: symbol C00097
- beta-Alanine: symbol C00099
- Propanoyl-CoA: symbol C00100
- Tetrahydrofolate: symbol C00101
- D-Glucose 1-phosphate: symbol C00103
- IDP: symbol C00104
- UMP: symbol C00105
- Uracil: symbol C00106
- Dipeptide: symbol C00107
- Anthranilate: symbol C00108
- 2-Oxobutanoate: symbol C00109
- Dolichyl phosphate: symbol C00110
- Glycerone phosphate: symbol C00111
- CDP: symbol C00112
- Choline: symbol C00114
- Glycerol: symbol C00116
- D-Ribose 5-phosphate: symbol C00117
- (2R)-2-Hydroxy-3-(phosphonooxy)-propanal: symbol C00118
- 5-Phospho-alpha-D-ribose 1-diphosphate: symbol C00119
- Biotin: symbol C00120
- D-Ribose: symbol C00121
- Fumarate: symbol C00122
- L-Leucine: symbol C00123
- D-Galactose: symbol C00124
- Ferricytochrome c: symbol C00125
- Ferrocytochrome c: symbol C00126
- Oxidized glutathione: symbol C00127
- CMP-N-acetylneuraminate: symbol C00128
- Isopentenyl diphosphate: symbol C00129
- IMP: symbol C00130
- dATP: symbol C00131
- Methanol: symbol C00132
- D-Alanine: symbol C00133
- Putrescine: symbol C00134
- L-Histidine: symbol C00135
- Butanoyl-CoA: symbol C00136
- myo-Inositol: symbol C00137
- Reduced ferredoxin: symbol C00138
- Oxidized ferredoxin: symbol C00139
- N-Acetyl-D-glucosamine: symbol C00140
- 3-Methyl-2-oxobutanoic acid: symbol C00141
- 5,10-Methylenetetrahydrofolate: symbol C00143
- GMP: symbol C00144
- Thiol: symbol C00145
- Phenol: symbol C00146
- Adenine: symbol C00147
- L-Proline: symbol C00148
- (S)-Malate: symbol C00149
- L-Amino acid: symbol C00151
- L-Asparagine: symbol C00152
- Nicotinamide: symbol C00153
- Palmitoyl-CoA: symbol C00154
- L-Homocysteine: symbol C00155
- Phosphatidylcholine: symbol C00157
- Citrate: symbol C00158
- D-Mannose: symbol C00159
- Glycolate: symbol C00160
- Fatty acid: symbol C00162
- Propanoate: symbol C00163
- Acetoacetate: symbol C00164
- Diacylglycerol: symbol C00165
- Phenylpyruvate: symbol C00166
- UDPglucuronate: symbol C00167
- Hydroxypyruvate: symbol C00168
- Carbamoyl phosphate: symbol C00169
- 5'-Methylthioadenosine: symbol C00170
- Acyl-[acyl-carrier protein]: symbol C00173
- Acid: symbol C00174
- Cyanide: symbol C00177
- Thymine: symbol C00178
- Agmatine: symbol C00179
- Benzoate: symbol C00180
- D-Xylose: symbol C00181
- L-Valine: symbol C00183
- Glycerone: symbol C00184
- Cellobiose: symbol C00185
- (S)-Lactate: symbol C00186
- Cholesterol: symbol C00187
- L-Threonine: symbol C00188
- Ethanolamine: symbol C00189
- UDP-D-xylose: symbol C00190
- D-Glucuronate: symbol C00191
- Cobamide coenzyme: symbol C00194
- N-Acylsphingosine: symbol C00195
- 3-Phospho-D-glycerate: symbol C00197
- D-Glucono-1,5-lactone: symbol C00198
- D-Ribulose 5-phosphate: symbol C00199
- Nucleoside triphosphate: symbol C00201
- UDP-N-acetyl-D-galactosamine: symbol C00203
- dADP: symbol C00206
- Maltose: symbol C00208
- Oxalate: symbol C00209
- Adenosine: symbol C00212
- Sarcosine: symbol C00213
- Thymidine: symbol C00214
- Nucleotide: symbol C00215
- D-Glutamate: symbol C00217
- Methylamine: symbol C00218
- Arachidonate: symbol C00219
- beta-D-Glucose: symbol C00221
- 3-Oxopropanoate: symbol C00222
- Adenylylsulfate: symbol C00224
- Primary alcohol: symbol C00226
- Acetyl phosphate: symbol C00227
- Acyl-carrier protein: symbol C00229
- D-Xylulose 5-phosphate: symbol C00231
- Succinate semialdehyde: symbol C00232
- 4-Methyl-2-oxopentanoate: symbol C00233
- 10-Formyltetrahydrofolate: symbol C00234
- Dimethylallyl diphosphate: symbol C00235
- 3-Phospho-D-glyceroyl phosphate: symbol C00236
- CO: symbol C00237
- dCMP: symbol C00239
- Guanine: symbol C00242
- Lactose: symbol C00243
- Taurine: symbol C00245
- Butanoic acid: symbol C00246
- L-Sorbose: symbol C00247
- Lipoamide: symbol C00248
- Hexadecanoic acid: symbol C00249
- Pyridoxal: symbol C00250
- Isomaltose: symbol C00252
- Nicotinate: symbol C00253
- Riboflavin: symbol C00255
- (R)-Lactate: symbol C00256
- D-Gluconic acid: symbol C00257
- D-Glycerate: symbol C00258
- L-Arabinose: symbol C00259
- Hypoxanthine: symbol C00262
- 3-Oxoacyl-CoA: symbol C00264
- Glycolaldehyde: symbol C00266
- alpha-D-Glucose: symbol C00267
- Dihydrobiopterin: symbol C00268
- CDPdiacylglycerol: symbol C00269
- N-Acetylneuraminate: symbol C00270
- Tetrahydrobiopterin: symbol C00272
- D-Mannose 6-phosphate: symbol C00275
- (1,4-alpha-D-Glucosyl)n: symbol C00277
- D-Erythrose 4-phosphate: symbol C00279
- Androst-4-ene-3,17-dione: symbol C00280
- Sedoheptulose 7-phosphate: symbol C00281
- Hydrogen: symbol C00282
- Hydrogen sulfide: symbol C00283
- dGTP: symbol C00286
- HCO3-: symbol C00288
- Aniline: symbol C00292
- Glucose: symbol C00293
- Inosine: symbol C00294
- Orotate: symbol C00295
- Sulfide: symbol C00297
- Uridine: symbol C00299
- Creatine: symbol C00300
- ADPribose: symbol C00301
- Glutamate: symbol C00302
- CDPcholine: symbol C00307
- D-Ribulose: symbol C00309
- D-Xylulose: symbol C00310
- Isocitrate: symbol C00311
- L-Xylulose: symbol C00312
- Pyridoxine: symbol C00314
- Spermidine: symbol C00315
- L-Carnitine: symbol C00318
- Sphingosine: symbol C00319
- Thiosulfate: symbol C00320
- 2-Oxoadipate: symbol C00322
- GDP-L-fucose: symbol C00325
- L-Citrulline: symbol C00327
- L-Kynurenine: symbol C00328
- D-Glucosamine: symbol C00329
- Deoxyguanosine: symbol C00330
- Indolepyruvate: symbol C00331
- Acetoacetyl-CoA: symbol C00332
- 4-Aminobutanoate: symbol C00334
- (S)-Dihydroorotate: symbol C00337
- Lipopolysaccharide: symbol C00338
- Long-chain alcohol: symbol C00339
- Geranyl diphosphate: symbol C00341
- Thioredoxin: symbol C00342
- Oxidized thioredoxin: symbol C00343
- Phosphatidylglycerol: symbol C00344
- 6-Phospho-D-gluconate: symbol C00345
- Ethanolamine phosphate: symbol C00346
- Long-chain carboxylate: symbol C00347
- 2-Methyl-3-oxopropanoate: symbol C00349
- Phosphatidylethanolamine: symbol C00350
- D-Glucosamine 6-phosphate: symbol C00352
- Geranylgeranyl diphosphate: symbol C00353
- D-Fructose 1,6-bisphosphate: symbol C00354
- 3,4-Dihydroxy-L-phenylalanine: symbol C00355
- (S)-3-Hydroxy-3-methylglutaryl-CoA: symbol C00356
- N-Acetyl-D-glucosamine 6-phosphate: symbol C00357
- dAMP: symbol C00360
- dGDP: symbol C00361
- dGMP: symbol C00362
- dTDP: symbol C00363
- dTMP: symbol C00364
- dUMP: symbol C00365
- Urate: symbol C00366
- Starch: symbol C00369
- Sterol: symbol C00370
- Heparin: symbol C00374
- Retinal: symbol C00376
- Thiamin: symbol C00378
- Xylitol: symbol C00379
- Dolichol: symbol C00381
- Xanthine: symbol C00385
- Carnosine: symbol C00386
- Guanosine: symbol C00387
- 1H-Imidazole-4-ethanamine: symbol C00388
- Ubiquinol: symbol C00390
- Tryptamine: symbol C00398
- Ubiquinone: symbol C00399
- Chondroitin: symbol C00401
- D-Aspartate: symbol C00402
- L-Isoleucine: symbol C00407
- L-Pipecolate: symbol C00408
- Methanethiol: symbol C00409
- Progesterone: symbol C00410
- Stearoyl-CoA: symbol C00412
- Dihydrofolate: symbol C00415
- Phosphatidate: symbol C00416
- cis-Aconitate: symbol C00417
- (R)-Mevalonate: symbol C00418
- Polynucleotide: symbol C00419
- Triacylglycerol: symbol C00422
- Dehydroascorbate: symbol C00425
- Dermatan sulfate: symbol C00426
- Prostaglandin H2: symbol C00427
- 5,6-Dihydrouracil: symbol C00429
- 5-Aminolevulinate: symbol C00430
- 5-Aminopentanoate: symbol C00431
- N-Acetylornithine: symbol C00437
- N-Carbamoyl-L-aspartate: symbol C00438
- N-Formimino-L-glutamate: symbol C00439
- 5-Methyltetrahydrofolate: symbol C00440
- L-Aspartate 4-semialdehyde: symbol C00441
- alpha-D-Ribose 1-phosphate: symbol C00442
- 5,10-Methenyltetrahydrofolate: symbol C00445
- alpha-D-Galactose 1-phosphate: symbol C00446
- Sedoheptulose 1,7-bisphosphate: symbol C00447
- trans,trans-Farnesyl diphosphate: symbol C00448
- N6-(L-1,3-Dicarboxypropyl)-L-lysine: symbol C00449
- 2,3,4,5-Tetrahydropyridine-2-carboxylate: symbol C00450
- Nicotinamide D-ribonucleotide: symbol C00455
- dCTP: symbol C00458
- dTTP: symbol C00459
- dUTP: symbol C00460
- Chitin: symbol C00461
- Estrone: symbol C00468
- Ethanol: symbol C00469
- Quinone: symbol C00472
- Retinol: symbol C00473
- Cytidine: symbol C00475
- Propanal: symbol C00479
- Tyramine: symbol C00483
- Bilirubin: symbol C00486
- Carnitine: symbol C00487
- Itaconate: symbol C00490
- L-Cystine: symbol C00491
- Raffinose: symbol C00492
- Ubiquitin: symbol C00496
- Allantoate: symbol C00499
- Biliverdin: symbol C00500
- Erythritol: symbol C00503
- Folate: symbol C00504
- L-Cysteate: symbol C00506
- L-Ribulose: symbol C00508
- Oleoyl-CoA: symbol C00510
- Propenoate: symbol C00511
- S-Benzoate coenzyme A: symbol C00512
- D-Ornithine: symbol C00515
- Hexadecanal: symbol C00517
- Hyaluronate: symbol C00518
- Hypotaurine: symbol C00519
- (-)-Limonene: symbol C00521
- Androsterone: symbol C00523
- Cytochrome C: symbol C00524
- Deoxyuridine: symbol C00526
- Glutaryl-CoA: symbol C00527
- Hydroquinone: symbol C00530
- Itaconyl-CoA: symbol C00531
- L-Arabitol: symbol C00532
- Nitric oxide: symbol C00533
- Pyridoxamine: symbol C00534
- Testosterone: symbol C00535
- Triphosphate: symbol C00536
- Cob(II)alamin: symbol C00541
- Cystathionine: symbol C00542
- Dimethylamine: symbol C00543
- Homogentisate: symbol C00544
- Methylglyoxal: symbol C00546
- L-Noradrenaline: symbol C00547
- Sphingomyelin: symbol C00550
- 4-Aminobutanal: symbol C00555
- Deoxyadenosine: symbol C00559
- Phosphoprotein: symbol C00562
- CDPethanolamine: symbol C00570
- Keratan sulfate: symbol C00573
- 3',5'-Cyclic AMP: symbol C00575
- Betaine aldehyde: symbol C00576
- D-Glyceraldehyde: symbol C00577
- Dihydrolipoamide: symbol C00579
- Guanidinoacetate: symbol C00581
- Propane-1,2-diol: symbol C00583
- Prostaglandin E2: symbol C00584
- Protein tyrosine: symbol C00585
- Choline phosphate: symbol C00588
- Coniferyl alcohol: symbol C00590
- Phenylacetaldehyde: symbol C00601
- (-)-Ureidoglycolate: symbol C00603
- 2,3-Dehydroacyl-CoA: symbol C00605
- 3-Sulfino-L-alanine: symbol C00606
- N-Acetyllactosamine: symbol C00611
- N1-Acetylspermidine: symbol C00612
- Peptidyl-L-arginine: symbol C00613
- D-Ribose 1-phosphate: symbol C00620
- Dolichyl diphosphate: symbol C00621
- N-Acetyl-L-glutamate: symbol C00624
- Pyridoxine phosphate: symbol C00627
- 2,5-Dihydroxybenzoate: symbol C00628
- 2-Methylpropanoyl-CoA: symbol C00630
- 2-Phospho-D-glycerate: symbol C00631
- 3-Hydroxyanthranilate: symbol C00632
- Chondroitin 4-sulfate: symbol C00634
- Chondroitin 6-sulfate: symbol C00635
- D-Mannose 1-phosphate: symbol C00636
- Indole-3-acetaldehyde: symbol C00637
- Long-chain fatty acid: symbol C00638
- Prostaglandin F2alpha: symbol C00639
- (3S)-3-Hydroxyacyl-CoA: symbol C00640
- 1,2-Diacyl-sn-glycerol: symbol C00641
- 4-Hydroxyphenylacetate: symbol C00642
- 5-Hydroxy-L-tryptophan: symbol C00643
- N-Acetyl-D-mannosamine: symbol C00645
- Pyridoxamine phosphate: symbol C00647
- Xanthosine 5'-phosphate: symbol C00655
- trans-2,3-Dehydroacyl-CoA: symbol C00658
- Reduced adrenal ferredoxin: symbol C00662
- 5-Formiminotetrahydrofolate: symbol C00664
- D-Fructose 2,6-bisphosphate: symbol C00665
- Oxidized adrenal ferredoxin: symbol C00667
- alpha-D-Glucose 6-phosphate: symbol C00668
- gamma-L-Glutamyl-L-cysteine: symbol C00669
- sn-glycero-3-Phosphocholine: symbol C00670
- (S)-3-Methyl-2-oxopentanoic acid: symbol C00671
- 2-Deoxy-D-ribose 1-phosphate: symbol C00672
- 2-Deoxy-D-ribose 5-phosphate: symbol C00673
- 5alpha-Androstane-3,17-dione: symbol C00674
- Deoxynucleoside triphosphate: symbol C00677
- 1-Acyl-sn-glycerol 3-phosphate: symbol C00681
- (S)-2-Methyl-3-oxopropanoyl-CoA: symbol C00683
- 3-Oxoacyl-[acyl-carrier protein]: symbol C00685
- N-Acyl-D-mannosamine 6-phosphate: symbol C00686
- dTDP-4-dehydro-6-deoxy-alpha-D-glucose: symbol C00687
- trans-2,3-Dehydroacyl-[acyl-carrier protein]: symbol C00693
- 3alpha,7alpha,12alpha-Trihydroxy-5beta-cholanate: symbol C00695
- (5Z,13E)-(15S)-9alpha,15-Dihydroxy-11-oxoprosta-5,13-dienoate: symbol C00696
- Cl-: symbol C00698
- XTP: symbol C00700
- O2.-: symbol C00704
- dCDP: symbol C00705
- Iodide: symbol C00708
- (9Z)-Octadecenoic acid: symbol C00712
- Amylose: symbol C00718
- Betaine: symbol C00719
- Dextrin: symbol C00721
- Lipoate: symbol C00725
- Cortisol: symbol C00735
- D-Hexose: symbol C00738
- Oxytocin: symbol C00746
- Spermine: symbol C00750
- Squalene: symbol C00751
- Cellulose: symbol C00760
- Cortisone: symbol C00762
- D-Proline: symbol C00763
- Retinoate: symbol C00777
- Rhodopsin: symbol C00778
- 3-(2-Aminoethyl)-1H-indol-5-ol: symbol C00780
- Urocanate: symbol C00785
- tRNA(Tyr): symbol C00787
- L-Adrenaline: symbol C00788
- D-Arginine: symbol C00792
- D-Sorbitol: symbol C00794
- Formyl-CoA: symbol C00798
- L-Gulonate: symbol C00800
- Propynoate: symbol C00804
- 4-Coumarate: symbol C00811
- D-Glucarate: symbol C00818
- D-Glutamine: symbol C00819
- DNA adenine: symbol C00821
- Dopaquinone: symbol C00822
- Naphthalene: symbol C00829
- Pantetheine: symbol C00831
- Sphinganine: symbol C00836
- Vasopressin: symbol C00840
- dTDPglucose: symbol C00842
- 4-Pyridoxate: symbol C00847
- Aryl sulfate: symbol C00850
- Cob(I)alamin: symbol C00853
- Deamino-NAD+: symbol C00857
- Pantothenate: symbol C00864
- tRNA uridine: symbol C00868
- 4-Nitrophenol: symbol C00870
- Crotonoyl-CoA: symbol C00877
- Deoxycytidine: symbol C00881
- Dephospho-CoA: symbol C00882
- L-Alanyl-tRNA: symbol C00886
- Polyphosphate: symbol C00890
- Propenoyl-CoA: symbol C00894
- alpha-Maltose: symbol C00897
- 11-cis-Retinol: symbol C00899
- 2-Acetolactate: symbol C00900
- 5,6-Dihydrothymine: symbol C00906
- Leukotriene A4: symbol C00909
- Dihydropteroate: symbol C00921
- Ferricytochrome: symbol C00923
- Ferrocytochrome: symbol C00924
- Porphobilinogen: symbol C00931
- alpha-D-Mannose: symbol C00936
- (R)-Lactaldehyde: symbol C00937
- 2-Oxoglutaramate: symbol C00940
- 3',5'-Cyclic GMP: symbol C00942
- 3-Dehydroquinate: symbol C00944
- Estradiol-17beta: symbol C00951
- Indole-3-acetate: symbol C00954
- L-2-Aminoadipate: symbol C00956
- Mercaptopyruvate: symbol C00957
- Plasmenylcholine: symbol C00958
- Prostaglandin B1: symbol C00959
- beta-D-Galactose: symbol C00962
- (-)-trans-Carveol: symbol C00964
- N-Acetylserotonin: symbol C00978
- alpha-D-Galactose: symbol C00984
- 1,3-Diaminopropane: symbol C00986
- 2-Phosphoglycolate: symbol C00988
- 4-Hydroxybutanoic acid: symbol C00989
- Aquacob(III)alamin: symbol C00992
- Ferricytochrome b5: symbol C00996
- Ferrocytochrome b5: symbol C00999
- Myosin light chain: symbol C01003
- O-Phospho-L-serine: symbol C01005
- Reduced riboflavin: symbol C01007
- 3-Hydroxypropanoate: symbol C01013
- 6-Deoxy-L-galactose: symbol C01019
- Hydroxymethylbilane: symbol C01024
- Lipid hydroperoxide: symbol C01025
- N,N-Dimethylglycine: symbol C01026
- N8-Acetylspermidine: symbol C01029
- S-Formylglutathione: symbol C01031
- 2-Methylbutanoyl-CoA: symbol C01033
- 3-Oxo-delta5-steroid: symbol C01034
- 4-Guanidinobutanoate: symbol C01035
- 4-Maleylacetoacetate: symbol C01036
- Monodehydroascorbate: symbol C01041
- N-Acetyl-L-aspartate: symbol C01042
- N-Formyl-L-aspartate: symbol C01044
- N-Formyl-L-glutamate: symbol C01045
- Uroporphyrinogen III: symbol C01051
- (S)-2,3-Epoxysqualene: symbol C01054
- 3,5-Diiodo-L-tyrosine: symbol C01060
- 4-Fumarylacetoacetate: symbol C01061
- Protoporphyrinogen IX: symbol C01079
- Thiamin monophosphate: symbol C01081
- alpha,alpha-Trehalose: symbol C01083
- (R)-3-Hydroxybutanoate: symbol C01089
- D-Fructose 1-phosphate: symbol C01094
- Sorbitol 6-phosphate: symbol C01096
- D-Tagatose 6-phosphate: symbol C01097
- L-Ribulose 5-phosphate: symbol C01101
- Orotidine 5'-phosphate: symbol C01103
- (R)-5-Phosphomevalonate: symbol C01107
- 5-Amino-2-oxopentanoic acid: symbol C01110
- Nucleoside 5'-phosphate: symbol C01117
- Sphinganine 1-phosphate: symbol C01120
- 18-Hydroxycorticosterone: symbol C01124
- N-Acetyl-D-galactosamine: symbol C01132
- Pantetheine 4'-phosphate: symbol C01134
- S-Acetyldihydrolipoamide: symbol C01136
- S-Adenosylmethioninamine: symbol C01137
- beta-Adrenergic receptor: symbol C01141
- (R)-5-Diphosphomevalonate: symbol C01143
- (S)-3-Hydroxybutanoyl-CoA: symbol C01144
- 2-Hydroxy-3-oxopropanoate: symbol C01146
- 4-Trimethylammoniobutanal: symbol C01149
- trans-4-Hydroxy-L-proline: symbol C01157
- 2,3-Bisphospho-D-glycerate: symbol C01159
- 3,4-Dihydroxyphenylacetate: symbol C01161
- Cholesta-5,7-dien-3beta-ol: symbol C01164
- L-Glutamate 5-semialdehyde: symbol C01165
- Protein tyrosine phosphate: symbol C01167
- Pseudouridine 5'-phosphate: symbol C01168
- S-Succinyldihydrolipoamide: symbol C01169
- UDP-N-acetyl-D-mannosamine: symbol C01170
- alpha-D-Hexose 1-phosphate: symbol C01171
- beta-D-Glucose 6-phosphate: symbol C01172
- 17alpha-Hydroxyprogesterone: symbol C01176
- 1L-myo-Inositol 1-phosphate: symbol C01177
- 3-(4-Hydroxyphenyl)pyruvate: symbol C01179
- 4-Methylthio-2-oxobutanoic acid: symbol C01180
- 4-Trimethylammoniobutanoate: symbol C01181
- N,N-Dimethylaniline N-oxide: symbol C01183
- Nicotinate D-ribonucleotide: symbol C01185
- 3-Hydroxy-2-methylpropanoate: symbol C01188
- 5alpha-Cholest-7-en-3beta-ol: symbol C01189
- Glucosylceramide: symbol C01190
- 1-Phosphatidyl-D-myo-inositol: symbol C01194
- 3,4-Dihydroxy-trans-cinnamate: symbol C01197
- N-Acylneuraminate 9-phosphate: symbol C01200
- N(omega)-(ADP-D-ribosyl)-L-arginine: symbol C01201
- Oleoyl-[acyl-carrier protein]: symbol C01203
- myo-Inositol hexakisphosphate: symbol C01204
- (R)-3-Amino-2-methylpropanoate: symbol C01205
- Malonyl-[acyl-carrier protein]: symbol C01209
- Procollagen 5-hydroxy-L-lysine: symbol C01211
- (R)-2-Methyl-3-oxopropanoyl-CoA: symbol C01213
- 6-Phospho-2-dehydro-D-gluconate: symbol C01218
- 1D-myo-Inositol 1,4-bisphosphate: symbol C01220
- GDP-4-dehydro-6-deoxy-D-mannose: symbol C01222
- sn-glycero-3-Phospho-1-inositol: symbol C01225
- 3beta-Hydroxyandrost-5-en-17-one: symbol C01227
- Guanosine 3',5'-bis(diphosphate): symbol C01228
- sn-glycero-3-Phosphoethanolamine: symbol C01233
- 1-alpha-D-Galactosyl-myo-inositol: symbol C01235
- D-Glucono-1,5-lactone 6-phosphate: symbol C01236
- N-Acetyl-beta-D-glucosaminylamine: symbol C01239
- 2',3'-Cyclic nucleotide: symbol C01240
- Phosphatidyl-N-methylethanolamine: symbol C01241
- S-Aminomethyldihydrolipoylprotein: symbol C01242
- 1D-myo-Inositol 1,3,4-trisphosphate: symbol C01243
- D-myo-Inositol 1,4,5-trisphosphate: symbol C01245
- Dolichyl beta-D-glucosyl phosphate: symbol C01246
- 4-(2-Aminophenyl)-2,4-dioxobutanoate: symbol C01252
- [Pyruvate dehydrogenase (lipoamide)]: symbol C01256
- 3-Hydroxy-N6,N6,N6-trimethyl-L-lysine: symbol C01259
- P1,P4-Bis(5'-adenosyl) tetraphosphate: symbol C01260
- P1,P4-Bis(5'-guanosyl) tetraphosphate: symbol C01261
- 1-Alkyl-2-acetyl-sn-glycero-3-phosphate: symbol C01264
- (3R)-3-Hydroxyacyl-[acyl-carrier protein]: symbol C01271
- 1D-myo-Inositol 1,3,4,5-tetrakisphosphate: symbol C01272
- 1-Phosphatidyl-1D-myo-inositol 4-phosphate: symbol C01277
- 1D-myo-Inositol 1,3,4,5,6-pentakisphosphate: symbol C01284
- N-Acetyl-D-glucosaminylphosphatidylinositol: symbol C01288
- beta-D-Galactosyl-1,4-beta-D-glucosylceramide: symbol C01290
- 3-(4-Methylpent-3-en-1-yl)-pent-2-enedioyl-CoA: symbol C01291
- [Pyruvate dehydrogenase (lipoamide)] phosphate: symbol C01293
- N-Acetyl-beta-D-glucosaminyl-1,3-N-acetyl-D-galactosaminyl-R: symbol C01306
- [3-Methyl-2-oxobutanoate dehydrogenase (lipoamide)] phosphate: symbol C01308
- Prostaglandin I2: symbol C01312
- HX: symbol C01318
- RX: symbol C01322
- Hydrogen cyanide: symbol C01326
- HCl: symbol C01327
- HO-: symbol C01328
- ROH: symbol C01335
- RSH: symbol C01336
- NH4+: symbol C01342
- dIDP: symbol C01344
- dITP: symbol C01345
- dUDP: symbol C01346
- FADH2: symbol C01352
- Lipid: symbol C01356
- 3'-UMP: symbol C01368
- Iodine: symbol C01382
- alpha-Tubulin: symbol C01392
- Cocaine: symbol C01416
- Cyanate: symbol C01417
- Cys-Gly: symbol C01419
- Histone: symbol C01429
- Queuine: symbol C01449
- R-CO-R': symbol C01450
- L-Iditol: symbol C01507
- Selenide: symbol C01528
- Octadecanoic acid: symbol C01530
- Allantoin: symbol C01551
- Calcidiol: symbol C01561
- Galactose: symbol C01582
- Hippurate: symbol C01586
- Linoleate: symbol C01595
- Melatonin: symbol C01598
- Nonanoic acid: symbol C01601
- Phytanate: symbol C01607
- Protamine: symbol C01609
- R-CHOH-R': symbol C01612
- Stachyose: symbol C01613
- Threonate: symbol C01620
- Vitamin K: symbol C01628
- tRNA(Ala): symbol C01635
- tRNA(Arg): symbol C01636
- tRNA(Asn): symbol C01637
- tRNA(Asp): symbol C01638
- tRNA(Cys): symbol C01639
- tRNA(Gln): symbol C01640
- tRNA(Glu): symbol C01641
- tRNA(Gly): symbol C01642
- tRNA(His): symbol C01643
- tRNA(Ile): symbol C01644
- tRNA(Leu): symbol C01645
- tRNA(Lys): symbol C01646
- tRNA(Met): symbol C01647
- tRNA(Phe): symbol C01648
- tRNA(Pro): symbol C01649
- tRNA(Ser): symbol C01650
- tRNA(Thr): symbol C01651
- tRNA(Trp): symbol C01652
- tRNA(Val): symbol C01653
- Acrylamide: symbol C01659
- Alkylamine: symbol C01664
- Cadaverine: symbol C01672
- Calcitriol: symbol C01673
- Chitobiose: symbol C01674
- Cysteamine: symbol C01678
- L-Dopachrome: symbol C01693
- Ferredoxin: symbol C01695
- Galactitol: symbol C01697
- Glycogenin: symbol C01702
- Hemoglobin: symbol C01708
- 4-Hydroxy-2-quinolinecarboxylic acid: symbol C01717
- Lanosterol: symbol C01724
- Psychosine: symbol C01747
- Thiocyanate: symbol C01755
- Thiopurine: symbol C01756
- Xanthosine: symbol C01762
- Acylcholine: symbol C01777
- Aldosterone: symbol C01780
- Chlordecone: symbol C01792
- Choloyl-CoA: symbol C01794
- D-Glucoside: symbol C01798
- Deoxyribose: symbol C01801
- Desmosterol: symbol C01802
- Homocystine: symbol C01817
- O-(4-Hydroxy-3,5-diidophenyl)-3,5-diiodo-L-tyrosine: symbol C01829
- Lauroyl-CoA: symbol C01832
- Maltotriose: symbol C01835
- Neurotensin: symbol C01836
- Reduced FMN: symbol C01847
- 5-Oxoproline: symbol C01879
- Acylglycerol: symbol C01885
- Aminoacetone: symbol C01888
- Glycocholate: symbol C01921
- L-Lysyl-tRNA: symbol C01931
- Maltohexaose: symbol C01936
- Obtusifoliol: symbol C01943
- Octanoyl-CoA: symbol C01944
- Pregnenolone: symbol C01953
- Steryl ester: symbol C01958
- Thiocysteine: symbol C01962
- m7G(5')pppAm: symbol C01972
- tRNA guanine: symbol C01977
- tRNA queuine: symbol C01978
- Acetylcholine: symbol C01996
- Acetylhistone: symbol C01997
- Alkyl sulfate: symbol C02000
- G(5')pppR-RNA: symbol C02031
- Glycylpeptide: symbol C02038
- Eicosanoyl-CoA: symbol C02041
- L-Leucyl-tRNA: symbol C02047
- Linoleoyl-CoA: symbol C02050
- Lipoylprotein: symbol C02051
- Maltotetraose: symbol C02052
- N-Acylglycine: symbol C02055
- Phytanoyl-CoA: symbol C02060
- Retinyl ester: symbol C02075
- beta-Carotene: symbol C02094
- dTDPgalactose: symbol C02097
- (5')ppPur-mRNA: symbol C02100
- 11-cis-Retinal: symbol C02110
- 2-Acylglycerol: symbol C02112
- 5'-Phospho-DNA: symbol C02128
- Corticosterone: symbol C02140
- Dihydrolipoate: symbol C02147
- L-Arginyl-tRNA(Arg): symbol C02163
- Leukotriene B4: symbol C02165
- Leukotriene C4: symbol C02166
- Methylmalonate: symbol C02170
- Protein lysine: symbol C02188
- Protein serine: symbol C02189
- Protoporphyrin: symbol C02191
- Thromboxane A2: symbol C02198
- 2-Aminoacrylate: symbol C02218
- 3-Aminopropanal: symbol C02229
- 3-Oxoadipyl-CoA: symbol C02232
- 5-Oxo-L-proline: symbol C02238
- Apocytochrome c: symbol C02248
- Arachidonyl-CoA: symbol C02249
- Glutaminyl-tRNA: symbol C02282
- L-Cystathionine: symbol C02291
- Peptidylglycine: symbol C02303
- Phosphocreatine: symbol C02305
- Phosphorylase a: symbol C02307
- Phosphorylase b: symbol C02308
- R-S-Glutathione: symbol C02320
- Sinapyl alcohol: symbol C02325
- beta-D-Fructose: symbol C02336
- m7G(5')pppR-RNA: symbol C02339
- 2',3'-Cyclic UMP: symbol C02355
- (S)-2-Aminobutanoate: symbol C02356
- 4-Methylpentanal: symbol C02373
- 5'-Dephospho-DNA: symbol C02374
- Fatty acid anion: symbol C02403
- Formylkynurenine: symbol C02406
- G(5')pppPur-mRNA: symbol C02407
- Glycyl-tRNA(Gly): symbol C02412
- Histone-L-lysine: symbol C02415
- L-Methionyl-tRNA: symbol C02430
- N-Desulfoheparin: symbol C02440
- N-Methyltyramine: symbol C02442
- Perillyl alcohol: symbol C02452
- Phosphorhodopsin: symbol C02456
- Triiodothyronine: symbol C02465
- Uroporphyrin III: symbol C02469
- Xanthurenic acid: symbol C02470
- alpha-D-Fucoside: symbol C02472
- alpha-Tocopherol: symbol C02477
- 2-Phenylacetamide: symbol C02505
- 3-Cyano-L-alanine: symbol C02512
- 3-Iodo-L-tyrosine: symbol C02515
- Chenodeoxycholate: symbol C02528
- Cholesterol ester: symbol C02530
- Estrone 3-sulfate: symbol C02538
- L-Seryl-tRNA(Ser): symbol C02553
- L-Valyl-tRNA(Val): symbol C02554
- Methylmalonyl-CoA: symbol C02557
- N-Acetylarylamine: symbol C02558
- N1-Acetylspermine: symbol C02567
- O-Acetylcarnitine: symbol C02571
- Perillyl aldehyde: symbol C02576
- Protein glutamine: symbol C02583
- Taurolithocholate: symbol C02592
- Tetradecanoyl-CoA: symbol C02593
- 1,4-Naphthoquinone: symbol C02617
- 2-Hydroxyglutarate: symbol C02630
- 3-Dehydroshikimate: symbol C02637
- 3-Ureidopropionate: symbol C02642
- 4-Coumaryl alcohol: symbol C02646
- D-Glucuronolactone: symbol C02670
- Dodecanoic acid: symbol C02679
- Galactosylceramide: symbol C02686
- Glucosylglycogenin: symbol C02687
- Indole-3-acetamide: symbol C02693
- L-Formylkynurenine: symbol C02700
- L-Prolyl-tRNA(Pro): symbol C02702
- N-Acetylmethionine: symbol C02712
- N-Acetylputrescine: symbol C02714
- N-Methylputrescine: symbol C02723
- N6-Acetyl-L-lysine: symbol C02727
- O-Phosphoprotamine: symbol C02729
- Phosphatidylserine: symbol C02737
- Phosphoribosyl-ATP: symbol C02739
- Protein cysteine: symbol C02743
- Psychosine sulfate: symbol C02744
- enol-Phenylpyruvate: symbol C02763
- tRNA pseudouridine: symbol C02764
- 5-Oxoprolyl-peptide: symbol C02805
- Chlordecone alcohol: symbol C02817
- Cyanocob(III)alamin: symbol C02823
- Heparin-glucosamine: symbol C02834
- Imidazole-4-acetate: symbol C02835
- L-Octanoylcarnitine: symbol C02838
- L-Tyrosyl-tRNA(Tyr): symbol C02839
- N,N-Dimethylaniline: symbol C02846
- N-Acyl-L-amino acid: symbol C02850
- O-D-Mannosylprotein: symbol C02863
- Peptide L-aspartate: symbol C02871
- RS-CH2-CH(NH3+)COO-: symbol C02882
- 1-Methylnicotinamide: symbol C02918
- 3-Dehydrosphinganine: symbol C02934
- 3-Methylbutanoyl-CoA: symbol C02939
- 3-cis-Dodecenoyl-CoA: symbol C02944
- 4-Acetamidobutanoate: symbol C02946
- Ceramide 1-phosphate: symbol C02960